Organism: Homo sapiens
Source: CORUM
Cell line: COS-7 cells; HEK293A cells
Purification: bioluminescence resonance energy transfer; immunostaining
Reference: PMID 35256936

Subunits (2):
- GIPR (gastric inhibitory polypeptide receptor): Gastric inhibitory polypeptide receptor
- RAMP2 (receptor activity modifying protein 2): Receptor activity-modifying protein 2

Complex: GIPR-RAMP2 complex
Receptor activity-modulating proteins (RAMPs) are accessory molecules that form complexes with specific G protein-coupled receptors (GPCRs) and modulate their functions. RAMPs modulate both G protein dependent and independent signal transduction among the glucagon receptor family members in a receptor-specific manner (PMID: 35256936).
Functions: G-protein alpha-subunit binding; G protein-coupled receptor signaling pathway; cAMP-mediated signaling; gastric inhibitory peptide signaling pathway; arrestin family protein binding
